Pathway figure: Integrative Analysis of DNA Methylation and Gene Expression Profiling Data Reveals Candidate Methylation-Regulated Genes in Hepatoblastoma
Paper: Integrative Analysis of DNA Methylation and Gene Expression Profiling Data Reveals Candidate Methylation-Regulated Genes in Hepatoblastoma. Jian-Yao Wang, et al. Int J Gen Med. 2021;14:9419-9431. PMC8664605, F6
Possible Homo sapiens genes, matched automatically to the figure's text: MYC, ATM, ATR, MDM2, SMAD4, E2F1, CAP1, CDK2, FAS, BAX, CD6, TSC2, PTEN, PCNA, CYC1, CDC45, CDC7, DBF4, PERP, AIFM2, CDC25A, BID, MEST, BUB1, CASP3, MTOR

Caption: The regulatory mechanisms of cell cycle and P53 signaling pathway. (A) cell cycle signaling pathway. (B) P53 signaling pathway.
